Regulog: HexR - Comamonadaceae
Species: Comamonadaceae
Database: RegPrecise 3
Biological process: Central carbohydrate metabolism
Effector: 2-keto-3-deoxy-6-phosphogluconate
Regulator family: RpiR
Regulator type: Transcription factor
Regulation mode: repressor (activator)
Genomes: Acidovorax sp. JS42 (3 genes); Polaromonas sp. JS666 (6 genes); Rhodoferax ferrireducens DSM 15236 (7 genes); Polaromonas naphthalenivorans CJ2 (5 genes); Verminephrobacter eiseniae EF01-2 (3 genes); Leptothrix cholodnii SP-6 (6 genes); Acidovorax avenae subsp. citrulli AAC00-1 (2 genes); Delftia acidovorans SPH-1 (4 genes); Comamonas testosteroni KF-1 (2 genes)
Most common sites: CCGTAATAAAGTTACAT, TTGAAACCCGATTACAT, ATGAAACTCGATAACAT, TCGAAACTCGATTACAT, GTGAAACTAAATTACAA, TTGTAATTTAGTTTCAC

Regulated gene orthologs, most conserved first:
- zwf (Glucose-6-phosphate 1-dehydrogenase (EC 1.1.1.49)): 8 of 9 genomes (Ajs_0695, Bpro_0751, Rfer_1125, Pnap_0653, Veis_4223, Lcho_3387, Aave_0942, Daci_5599)
- pykA (Pyruvate kinase (EC 2.7.1.40)): 7 of 9 genomes (Ajs_3956, Bpro_4634, Rfer_0205, Pnap_3873, Aave_4581, Daci_0930, CtesDRAFT_3719)
- hexR (Central carbohydrate metabolism transcription regulator HexR, RpiR family): 5 of 9 genomes (Ajs_0694, Rfer_1124, Pnap_0652, Veis_1778, Lcho_3388)
- pgi (Glucose-6-phosphate isomerase (EC 5.3.1.9)): 5 of 9 genomes (Bpro_0753, Rfer_1127, Veis_4222, Lcho_3385, Daci_5598)
- edd (Phosphogluconate dehydratase (EC 4.2.1.12)): 4 of 9 genomes (Bpro_3551, Rfer_2060, Pnap_2986, Lcho_2919)
- eda (2-dehydro-3-deoxyphosphogluconate aldolase (EC 4.1.2.14)): 4 of 9 genomes (Bpro_3550, Rfer_2061, Pnap_2985, Lcho_2918)
- tal (Transaldolase (EC 2.2.1.2)): 3 of 9 genomes (Bpro_0752, Rfer_1126, Lcho_3386)
- pgk (Phosphoglycerate kinase (EC 2.7.2.3)): 2 of 9 genomes (Daci_0828, CtesDRAFT_3819)
